F11R
Organism: Homo sapiens
Identifier: Q9Y624
Protein name: Junctional adhesion molecule A

Regulation collected from pathway and interaction resources:
TJP1 (Tight junction protein 1) acts on F11R [Cellinker, HINT, HPRD, KEGG, LMPID, Wang; PMID 10856295, 17916321, 12953056, 22030391, 11489913, 10877843]
F11R (Junctional adhesion molecule A) acts on F11R [CellChatDB, Cellinker, HINT, HPRD, ICELLNET; PMID 15065765, 12697893, 19079583, 14749337, 35922511]
PARD3 (Partitioning defective 3 homolog) activates F11R [Cellinker, DOMINO, HINT, HPRD, InnateDB, KEGG, LMPID, SPIKE, Wang; PMID 17916321, 17057644, 12953056, 11447115, 11489913]
CASK (Peripheral plasma membrane protein CASK) acts on F11R [BioGRID, DOMINO, HPRD, PDZBase, PhosphoPoint, SPIKE; PMID 11120739, 10856295]
JAM2 (Junctional adhesion molecule B) acts on F11R [Baccin2019, CellCall, CellChatDB, Cellinker, KEGG, Wang, connectomeDB2020; PMID 25119047, 15065765]
PRKCA (Protein kinase C alpha type) activates F11R [HPRD, PhosphoPoint, PhosphoSite, SIGNOR, Wang, iPTMnet, phosphoELM; PMID 7646439, 11027562]
AFDN (Afadin) acts on F11R [CellTalkDB, Cellinker, Fantom5, HPRD, KEGG, Ramilowski2015, Wang, connectomeDB2020, iTALK; PMID 10856295]
ASIP (Agouti-signaling protein) acts on F11R [CellTalkDB, EMBRACE, Fantom5, HPRD, KEGG, Ramilowski2015, connectomeDB2020, iTALK; PMID 11447115]
CGN (Cingulin) acts on F11R [CellTalkDB, Fantom5, HPRD, Ramilowski2015, connectomeDB2020, iTALK; PMID 10877843]
CSNK2A1 (Casein kinase II subunit alpha) acts on F11R [HPRD, PhosphoPoint, PhosphoSite, iPTMnet; PMID 7646439]
JAM3 (Junctional adhesion molecule C) acts on F11R [CellCall, CellChatDB, Cellinker, KEGG, Wang; PMID 15065765]
MPDZ (Multiple PDZ domain protein) acts on F11R [Cellinker, HPRD, Wang; PMID 11689568]
ROBO3 (Roundabout homolog 3) acts on F11R [Cellinker; PMID 32589946]
TJP3 (Tight junction protein ZO-3) acts on F11R [Cellinker; PMID 11689568]
Signalling regulators without a cited paper, each activates F11R: FGF2, PRKCB, PRKCD, PRKCE, PRKCG, PRKCH, PRKCQ, VTN [Wang]
Signalling regulators without a cited paper, each acts on F11R: ITGAL+ITGB2 [CellPhoneDB]
Signalling regulators without a cited paper, each inhibits F11R: PPP2CA, PPP2CB, PPP2R1A, PPP2R1B [Wang]
Phosphorylation at Ser34 by CSNK2A1 [HPRD, KEA; PMID 7646439]
Phosphorylation at Thr70 by PRKCA [HPRD, KEA; PMID 7646439]
Phosphorylation at Thr92 by PRKCA [HPRD, KEA, SIGNOR; PMID 7646439]
Phosphorylation at Ser284 by PRKCA [HPRD, PhosphoSite, SIGNOR, phosphoELM; PMID 11027562]
Binding partners, no direction known: F2RL2 [HPRD, KEGG; PMID 17057644]; ITGAL [HPRD, Wang; PMID 11812992]; PICK1 [HINT, HPRD; PMID 15811349, 33961781]; PRKCZ [InnateDB, Lit-BM-17, SPIKE; PMID 17057644, 25241761]; SGTA [HPRD, HuRI, IntAct, SPIKE; PMID 16189514, 21516116, 25416956, 32296183]

Intercellular roles and location: adhesion, cell adhesion, cell surface, cell surface ligand, extracellular, intracellular, plasma membrane, plasma membrane transmembrane, tight junction, transmembrane, transmembrane predicted